MNXR163940: [ribosomal protein uS5]-alanine N-acetyltransferase

Reaction: an N-terminal L-alanyl-[S5 protein of 30S ribosome] (MNXM1089826) + acetyl-CoA (MNXM1104266) = N-terminal N(alpha)-acetyl-L-alanine residue (MNXM145777) + CoA (MNXM727276)
Not balanced or not checked.
Compounds:
- an N-terminal L-alanyl-[S5 protein of 30S ribosome] (MNXM1089826; metacycM:S5-N-terminal-L-alanine), C3H7NO*, charge 1, SMILES [*]C(=O)[C@H](C)[NH3+]
- acetyl-CoA (MNXM1104266; chebi:57288), C23H34N7O17P3S, charge -4, SMILES CC(=O)SCCNC(=O)CCNC(=O)[C@H](O)C(C)(C)COP(=O)([O-])OP(=O)([O-])OC[C@H]1O[C@@H](N2C=NC3=C2N=CN=C3N)[C@H](O)[C@@H]1OP(=O)([O-])[O-]
- N-terminal N(alpha)-acetyl-L-alanine residue (MNXM145777; chebi:83683), C5H8NO2*, charge 0, SMILES [*]C(=O)[C@H](C)NC(C)=O
- CoA (MNXM727276; chebi:57287), C21H32N7O16P3S, charge -4, SMILES CC(C)(COP(=O)([O-])OP(=O)([O-])OC[C@H]1O[C@@H](N2C=NC3=C2N=CN=C3N)[C@H](O)[C@@H]1OP(=O)([O-])[O-])[C@@H](O)C(=O)NCCC(=O)NCCS
EC numbers: 2.3.1.267 ([ribosomal protein uS5]-alanine N-acetyltransferase)

The same reaction in each source database:
- MetaCyc RXN-18434: an N-terminal L-alanyl-[S5 protein of 30S ribosome] + acetyl-CoA => an N-terminal N-acetyl-L-alanyl-[S5 protein of 30S ribosome] + coenzyme A + H+
